Pathway figure: Hyperosmotic induction of COX-2 and mTOR
Paper: Integrated Pathways of COX-2 and mTOR: Roles in Cell Sensing and Alzheimer’s Disease. Arti Tyagi, et al. Front Neurosci. 2020;14:693. PMC7364283, FIGURE 3
Text mining of the figure suggests these Homo sapiens genes: NFKB1, NFKB2, REL, RELA, RELB, MAPK14, MAPK3, MAPK8, MAPK11, MAPK13, MAPK12, MAPK1, MAPK9, MAPK10, MAK, NFAT5

Caption: Hyperosmotic induction of COX-2 and mTOR. COX-2 is overexpressed in the reno-medullary interstitial cells in a hyperosmotic environment. This leads to higher transcriptional rates of osmolyte transporters, and thus the cell can accumulate large amounts of osmolytes to aid in its survival, while GSK-3β opposes this pathway; Nucleus pulposus (NP) cells also cope with hypertonic conditions by overexpressing COX-2 via two different cascades-TonEBP and MAPK; Yeast cells exhibit higher levels of TORC2 under hypertonic conditions resulting in higher glycerol concentrations which eventually reestablishes cell turgor pressure.
